Phosphate regulon transcriptional regulatory protein PhoB (phoB, b0399, UniProt P0AFJ5)

Organism: Escherichia coli K-12 MG1655
General function: transcription, DNA-templated
Specific function: This protein is a positive regulator for the phosphate regulon. Transcription of this operon is positively regulated by PhoB and PhoR when phosphate is limited.

Gene Ontology:
Function: bacterial-type RNA polymerase holo enzyme binding; cytoplasm; DNA binding; identical protein binding; phosphate ion transport; phosphorelay response regulator activity; regulation of DNA-templated transcription, initiation; transcription, DNA-templated